Differential functions of FANCI and FANCD2 ubiquitination stabilize ID2 complex on DNA.
Source: Biofactoid, through Pathway Commons. Organism: Homo sapiens.
The pairs below are inferred automatically from reactions and complexes. Any citations are for those, not for the pair itself.

Relations between its molecules:
Found in complexes with one another: FANCD2, FANCI [PMID 14681455, 19965384, 24773018, 27097374, 32269332].
FANCD2 interacts with FANCI [PMID 17460694, 18931676, 19561358, 20603015, 21719678, 22855611 and 18 more].

Genes (2): FANCD2, FANCI